MNXR168523: reaction in the MetaNetX namespace

Reaction: a 1,2-diacyl-sn-glycero-3-phosphocholine + a 1-acyl-sn-glycerol = a 1,3-diacyl-sn-glycerol + a monoacyl-sn-glycero-3-phosphocholine
Not balanced or not checked.
Compounds:
- a 1,2-diacyl-sn-glycero-3-phosphocholine (MNXM1364390; chebi:57643), C10H18NO8P*2, charge 0, SMILES [*]C(=O)OC[C@H](COP(=O)([O-])OCC[N+](C)(C)C)OC([*])=O
- a 1-acyl-sn-glycerol (MNXM733606; chebi:64683), C4H7O4*, charge 0, SMILES [*]C(=O)OC[C@@H](O)CO
- a 1,3-diacyl-sn-glycerol (MNXM145554; chebi:77272), C5H6O5*2, charge 0, SMILES [*]C(=O)OCC(O)COC([*])=O
- a monoacyl-sn-glycero-3-phosphocholine (MNXM151802; chebi:84465), C8H18NO6P*2, charge 0, SMILES [*]OC[C@H](COP(=O)([O-])OCC[N+](C)(C)C)O[*]

The same reaction in each source database:
- Rhea 44464: a 1-acyl-sn-glycerol + a 1,2-diacyl-sn-glycero-3-phosphocholine = a monoacyl-sn-glycero-3-phosphocholine + a 1,3-diacyl-sn-glycerol
